7-hydroxycoumarin
organism not stated, Comparative Toxicogenomics Database, MeSH C031477

7-hydroxycoumarin results in decreased activity of protein:
- CA12, CA9 (PMID 22077347)
